Relations of Homo sapiens SH2D2A in Comparative Toxicogenomics Database, through Pathway Commons
This database curates links between chemicals and genes. Its gene-to-gene pairs are inferred by rule, often only because both genes are linked to the same chemical, so the cited papers may not show a direct effect.

SH2D2A has its expression controlled by TGFB1 [PMID 30165855].
SH2D2A is affected by 17beta-estradiol [PMID 30165855, 31614463]; CGP 52608 [PMID 28238834]; Delta(9)-tetrahydrocannabinol [PMID 29691375]; N(alpha)-methyl-L-tryptophan [PMID 31054353]; N-nitrosodiethylamine [PMID 21527772]; Nicotine [PMID 23825647]; aflatoxin B1 [PMID 21641981]; aristolochic acid A [PMID 33212167]; benzene [PMID 19162166]; butanal [PMID 26079696]; carbamazepine [PMID 25979313]; cisplatin [PMID 20705681, 27392435]; cyclosporin A [PMID 25562108]; diallyl trisulfide [PMID 34995734]; dicrotophos [PMID 28302478]; folic acid [PMID 24657277]; formaldehyde [PMID 28937961]; hydrogen peroxide [PMID 18951874]; methotrexate [PMID 24657277]; nickel atom [PMID 24768652, 25583101]; paclitaxel [PMID 20705681]; rotenone [PMID 29955902]; tebuconazole [PMID 30458266]; theophylline [PMID 18951874].
SH2D2A is in a complex with RORA.